MIR7109 (Homo sapiens): relations recorded in Comparative Toxicogenomics Database

MIR7109 is affected by chromium(6+) [PMID 35101437]; toluene [PMID 28245982]; valproic acid [PMID 29501571].